An enzyme

## Reaction
  S-adenosyl-L-methionine + adenine22 in tRNA = S-adenosyl-L-homocysteine + N1-methyladenine22 in tRNA

## Substrates
  S-adenosyl-L-methionine; adenine22 in tRNA

## Products
  S-adenosyl-L-homocysteine; N1-methyladenine22 in tRNA

The enzyme described above: tRNA (adenine22-N1)-methyltransferase
EC 2.1.1.217
Class: Transferases > Transferring one-carbon groups > Methyltransferases
Systematic name: S-adenosyl-L-methionine:tRNA (adenine22-N1)-methyltransferase
Also called: TrmK; YqfN; Sp1610 (gene name); tRNA: m1A22 methyltransferase

## Comment
  The enzyme specifically methylates adenine22 in tRNA.

## Orthologs
  tRNA (adenine22-N1)-methyltransferase (trmK, K06967)

## History
  EC 2.1.1.217 created 2011 (EC 2.1.1.36 created 1972, part transferred 2011 to EC 2.1.1.217)

## References
  Ta HM and Kim KK. Crystal structure of Streptococcus pneumoniae Sp1610, a putative tRNA methyltransferase, in complex with S-adenosyl-L-methionine. Protein Sci 19:617-24 (2010) PMID:20052680
  Roovers M et al. The YqfN protein of Bacillus subtilis is the tRNA: m1A22 methyltransferase (TrmK). Nucleic Acids Res 36:3252-62 (2008) PMID:18420655
